SBML model, repository sybila/casq-fork: aeon_models model_map3 (part 2 of 5)

Organism: Homo sapiens

Created by CaSQ 1.3.1

- PKA-C_alpha_/_beta_/_gamma__CELL: symbol sa835; levels 0-1; UniProt P17612 PRKACA; UniProt P22694 PRKACB; UniProt P22612 PRKACG
- PKA-C_alpha_/_beta_/_gamma__NUCLEUS: symbol sa842; levels 0-1; UniProt P17612 PRKACA; UniProt P22694 PRKACB; UniProt P22612 PRKACG
- Caffeine_drug: symbol sa845; levels 0-1; fixed; CHEBI:27732
- FK506_drug: symbol sa846; levels 0-1; fixed
- ARHGAP4: symbol sa847; levels 0-1; fixed; UniProt P98171 ARHGAP4
- BCL2L1_Mitochondria: symbol sa851; levels 0-1; UniProt Q07817 BCL2L1
- MCL1: symbol sa852; levels 0-1; UniProt Q07820 MCL1
- Caspase-3: symbol sa860; levels 0-1; UniProt P42574 CASP3
- Cytochrome C_simple_molecule: symbol sa862; levels 0-1; CHEBI:18070
- CLU: symbol sa867; levels 0-1; UniProt P10909 CLU
- Anti-apoptosis_phenotype: symbol sa868; levels 0-1
- MAPKAP-K2_phosphorylated_phosphorylated_phosphorylated: symbol sa871; levels 0-1; UniProt Q16539 MAPK14
- HSP27_phosphorylated_phosphorylated_phosphorylated: symbol sa873; levels 0-1; UniProt P04792 HSPB1
- LYN: symbol sa889; levels 0-1; UniProt P07948 LYN
- BCL2L1_CELL: symbol sa897; levels 0-1; UniProt Q07817 BCL2L1
- CSK: symbol sa904; levels 0-1; fixed; UniProt P41240 CSK
- ITGB1_rna: symbol sa906; levels 0-1; Ensembl ENSG00000150093; GeneID 3688
- ITGB1: symbol sa907; levels 0-1; UniProt P05556 ITGB1
- Adhesion_phenotype: symbol sa908; levels 0-1
- ITGAV_rna: symbol sa911; levels 0-1; Ensembl ENSG00000138448; GeneID 3685
- ITGAV: symbol sa912; levels 0-1; UniProt P06756 ITGAV
- GAS-REBP1: symbol sa916; levels 0-1
- GAS-REBP2: symbol sa917; levels 0-1
- GAS-REBP3: symbol sa918; levels 0-1
- KLF4: symbol sa919; levels 0-1; fixed; UniProt O43474 KLF4
- SAP1: symbol sa920; levels 0-1; UniProt P28324 ELK4
- VMAT2: symbol sa923; levels 0-1; UniProt Q05940 SLC18A2
- CLU_rna: symbol sa924; levels 0-1; GeneID 1191; Ensembl ENSG00000120885
- PAI1_rna: symbol sa928; levels 0-1; Ensembl ENSG00000106366; GeneID 5054
- IEX1_rna: symbol sa934; levels 0-1; Ensembl ENSG00000230128; GeneID 8870
- IEX1: symbol sa935; levels 0-1; UniProt P46695 IER3
- Pi_ion_CELL: symbol sa944; levels 0-1; CHEBI:35780
- CCK_sulfated_sulfated_sulfated_Lysosome: symbol sa949; levels 0-1; UniProt P06307 CCK
- p46 SHC1: symbol sa103; levels 0-1; UniProt P29353 SHC1
- SRC_br_@G_alpha_q_phosphorylated_phosphorylated_phosphorylated: symbol sa950; levels 0-1; UniProt P12931 SRC
- BIRC2_gene: symbol sa951; levels 0-1; GeneID 329; Ensembl ENSG00000110330
- BIRC3_gene: symbol sa952; levels 0-1; Ensembl ENSG00000023445; GeneID 330
- MAPK1/3: symbol sa954; levels 0-1; UniProt P27361 MAPK3; UniProt P28482 MAPK1
- MKP: symbol sa955; levels 0-1; fixed
- PP2A: symbol sa956; levels 0-1; fixed
- PP2B_NUCLEUS: symbol sa957; levels 0-1; fixed
- PP2B_NUCLEUS_1: symbol sa959; levels 0-1; fixed
- uPA_rna: symbol sa960; levels 0-1; Ensembl ENSG00000122861; GeneID 5328
- uPA: symbol sa961; levels 0-1; UniProt P00749 PLAU
- Pi_ion_CELL_1: symbol sa966; levels 0-1; CHEBI:35780
- AKT1: symbol sa979; levels 0-1; UniProt P31749 AKT1
- YES1_phosphorylated: symbol sa984; levels 0-1; UniProt P07947 YES1
- CD38_Lysosome: symbol sa985; levels 0-1; UniProt P28907 CD38
- MAPK7_phosphorylated_phosphorylated_CELL: symbol sa988; levels 0-1; UniProt Q13164 MAPK7
- MAPK7_phosphorylated_phosphorylated_NUCLEUS: symbol sa990; levels 0-1; UniProt Q13164 MAPK7
- Gastric mucosa_br_ differentiation_phenotype: symbol sa991; levels 0-1
- REG1A_rna: symbol sa992; levels 0-1; Ensembl ENSG00000115386; GeneID 5967
- FOXO1_phosphorylated_phosphorylated_phosphorylated: symbol sa994; levels 0-1; UniProt Q12778 FOXO1
- FOXO3_phosphorylated_phosphorylated_phosphorylated: symbol sa995; levels 0-1; UniProt O43524 FOXO3
- CK1: symbol sa997; levels 0-1; fixed; UniProt P48729 CSNK1A1
- Phospholipid_simple_molecule: symbol sa998; levels 0-1; fixed
- Regeneration_br_hypoplasia_phenotype: symbol sa1000; levels 0-1
- CaM: symbol sa1004; levels 0-1; fixed
- CaMKK: symbol sa1005; levels 0-1; fixed
- CaMKIV_phosphorylated: symbol sa1007; levels 0-1
- CaN: symbol sa1008; levels 0-1; fixed
- NFAT1_phosphorylated: symbol sa1012; levels 0-1
- NFAT1_CELL: symbol sa1013; levels 0-1
- NFAT1_NUCLEUS: symbol sa1014; levels 0-1
- Pancreatic enzyme secretion_phenotype: symbol sa1015; levels 0-1

Logical rules
- NFKB1-RELA-IKB complex_complex: level 1 if csa3 = 1 and csa4 = 1; otherwise 0
   inputs: NFKB1-RelA-IKB complex_complex (activates), IkB kinase complex_complex (activates)
   CCK2R_PKC-delta/NIK_NFkB PMID: 12740336 cell type: MKGR26 cells Gastrin activates NFkB by phosphorylated PKC delta, TRAF6, NIK and IKK mediated signaling
- IkB kinase complex_complex: level 1 if sa61 = 1 or sa6 = 1; otherwise 0
   inputs: MAP3K14_phosphorylated (activates), PKC_delta__phosphorylated (activates)
   CCK2R_PKC_NFkB PMID: 11518686 cell type: MKGR26 cells Gastrin activates NFkB via PKC dependent pathway CCK2R_PKC-delta/NIK_NFkB PMID: 12740336 cell type: MKGR26 cells Gastrin activates NFkB by phosphorylated PKC delta, TRAF6, NIK and IKK mediated signaling PMID: 18395088(AGS-cells)
- FAK1-SRC complex_complex: level 1 if sa97 = 1 and sa111 = 1; otherwise 0
   inputs: p60 SRC_phosphorylated (activates), FAK1_phosphorylated (activates)
   CCK2R_p125FAK PMID: 7794806 Rat-1 fibroblast gastrin induces phosphorylation of p125FAK CCK2R_p60Src_p125FAK PMID: 10094466 cell type: AR42J gastrin induces association and tyrosine phosphorylation of p60Src and p125FAK upstream of PI3K. CCK1R - p125FAK - TyrP-p125FAK Rat pancreatic acinar cells. PMID: 12651850 CCK1R_PKC-theta_FAK1 PMID: 21810446 cell type: Rat pancreatic acinar cells
- CAS-CRK complex_complex: level 1 if sa116 = 1 and sa115 = 1 and csa14 = 1; otherwise 0
   inputs: CAS_phosphorylated_phosphorylated (activates), CRK (activates), FAK1-SRC complex_complex (activates)
   CCK2R_p130CAS/CRKII complex PMID:11181948 PMID:12193476 Cell Lines:CHO DG44 cells Gastrin activates p130CAS/CRKII complex by p60Src and PKC dependent pathway CCK1R_CRKII-p130CAS association PMID: 14622258 Cell type: Rat pancreatic acinar cells. PMID: 10354709
- Complex (HBEGF/EGFR)_complex: level 1 if sa90 = 1 or sa95 = 1; otherwise 0
   inputs:  HBEGF (activates), SRC_br_@G_alpha_q_phosphorylated_phosphorylated (activates)
- SHC1-GRB2-SOS1_complex: level 1 if sa108 = 1 and csa11 = 1; otherwise 0
   inputs: SHC1_br_@EGFR_phosphorylated (activates), Complex (GRB2/SOS1)_complex_CELL (activates)
   PMID: 9544989 SHC1 phosphorylation by active EGFR and association with Grb2/Sos to activate Ras dependent MAPK.
- Complex (GRB2/SOS1)_complex_CELL: level 1 if csa9 = 1 and csa7 = 1; otherwise 0
   inputs: Complex (GRB2/SOS1)_complex_CELL_1 (activates), Complex (HBEGF/EGFR)_complex (activates)
   Grb2/Sos complex at active EGFR PMID: 7527043,PMID: 7518560 Grb2 transports from cytosol and binds to active EGFR receptor at membrane on either phosphorylated Y1068 or Y1086. This binding recruits Sos1 which forms complex with Grb2. PMID: 8479541 Sos binds to Grb2 and links receptor tyrosine kinase to Ras signaling
- p52SHC1-GRB2-SOS1_complex: level 1 if csa9 = 1 and sa101 = 1; otherwise 0
   inputs: Complex (GRB2/SOS1)_complex_CELL_1 (activates), p52 SHC1_phosphorylated (activates)
   CCK2R_ShcA (p52)_Grb2/Sos PMID:8549807,PMID: 9230117 cell type: AR42J gastrin induces tyrosine phosphorylation of Shc p52 and its association with Grb2/Sos.
- Complex (GRB2/SOS1)_complex_CELL_1: level 1 if sa110 = 1 and sa109 = 1; otherwise 0
   inputs: SOS1 (activates), GRB2 (activates)
   PMID: 8479541 Sos binds to Grb2 and links receptor tyrosine kinase to Ras signaling
- IRS-1-GRB2-SOS1_complex: level 1 if csa9 = 1 and sa819 = 1; otherwise 0
   inputs: Complex (GRB2/SOS1)_complex_CELL_1 (activates), IRS1_phosphorylated_CELL_1 (activates)
   CCK2R_IRS-1_Grb2/Sos PMID: 8824290 cell type: AR42J Gastrin stimulates recruitment and association of Grb2 with IRS-1.
- p46SHC1-GRB2-SOS1_complex: level 1 if csa9 = 1 and sa100 = 1; otherwise 0
   inputs: Complex (GRB2/SOS1)_complex_CELL_1 (activates), p46 SHC1_phosphorylated (activates)
   CCK2R_ShcA (p46)_Grb2/Sos PMID:8549807,PMID: 9230117 cell type: AR42J gastrin induces tyrosine phosphorylation of Shc p46 and its association with Grb2/Sos.
- NFKB/RELA heterodimer_complex: level 1 if (sa133 = 1 or sa41 = 1) and csa2 = 1 and sa25 = 0; otherwise 0
   inputs: NFKB1-RELA-IKB complex_complex (activates), RHOA-GTP (activates), PKC_alpha__phosphorylated (inhibits), PRKD1_phosphorylated_phosphorylated (activates)
   CCK2R_PKC-delta/NIK_NFkB PMID: 12740336 cell type: MKGR26 cells Gastrin induces degradation of IkB by IKK. CCK2R_Rho_NF-kB PMID: 14996729 cell type: AGS-G Gastrin stimulate PAI-2 gene expression via RhoA dependent activation of NfKB. CCK1R_PKD1_NF-kB PMID: 18845574 Cell type: Rat pancreatic acinar cells. CCK1R_PKC-delta/epsilon_NF-kB PMID: 15117677 Cell type: Rat pancreatic acinar cells. According to PMID 18845574 PKD1 is the convergent pooint for PKC-delta/epsilon activation of NF-kB CCK1R_PKC-alpha_NF-kB PMID: 15117677 Cell type: Rat pancreatic acinar cells. PMID: 18395088
- E-cadherin/_beta_-catenin_complex: level 1 if sa183 = 1 and sa182 = 1; otherwise 0
   inputs: _beta_-catenin_CELL (activates), E-cadherin_CELL (activates)
   CCK2R_Beta-catenin_E-cadherin PMID: 18515095 cell type: IMGE-5 cells
- IRS1 / PI3K association_complex: level 1 if sa154 = 1; otherwise 0
   inputs: IRS1_phosphorylated_CELL (activates)
   Gastrin_IRS-1/PI3K association PMID: 8824290 (AR42J cells) Gastrin activates tyrosine phosphorylation of IRS-1 and its association with p85 subunit of PI3K PMID: 10400698 (CHO cells) Gastrin regulates PI3K signalling by recruiting p85/p110 subunits via IRS-1.
- PI3K Class I_complex: level 1 if (sa152 = 1 or csa14 = 1) and sa179 = 0; otherwise 0
   inputs: JAK2_phosphorylated_phosphorylated_phosphorylated (activates), Wortmannin_drug (inhibits), FAK1-SRC complex_complex (activates)
   CCK2R_JAK2_PI3K PMID:15530849 (IEC6 cells) CCK2R_src/p125FAK_PI3K PMID: 10094466 (AR42J cells) CCK2R_PI3K_AKT PMID: 11208554 cell type: AR42J CCK1R_Src_PI3K PMID: 16297869 Cell type: Rat pancreatic acinar cells. The activation could be mediated by Galpha13.
- AKT1-PIP3_complex_CELL: level 1 if csa22 = 1 and csa24 = 1 or sa629 = 1 or sa133 = 1 or sa135 = 1 or csa78 = 1 or sa227 = 1; otherwise 0
   inputs: AKT1-PIP3_complex_CELL_1 (activates), PDK1-PIP3_complex (activates), SHP-2_phosphorylated (activates), RHOA-GTP (activates), CDC42-GTP (activates), HRAS-GTP_complex (activates), p38MAPK_phosphorylated_phosphorylated (activates)
   CCK2R_PI3K_AKT PMID: 11208554 cell type: AR42J Gastrin stimulates S473 phosphorylation of AKT which is dependent on PI3K and independent on MAPK pathway. CCK1R_PI3K_AKT PMID: 19166928 cell type: rat pancreatic acinar cells PMID: 19339977 Gastrin-SHP-2-AKT PMID: 16963136 cell type: COS-7, NIH-3T3, AR42J SHP-2 involved in AKT-activation CCK2R_Rho_AKT PMID: 15331357 cell type: AR42J dominant negative Rho inhibit gastrin mediated AKT phosphorylation at S473 which means AKT is downstream of these GTPases. CCK2R_Cdc42_AKT PMID: 15331357 cell type: AR42J dominant negative Cdc42 inhibit gastrin mediat
- mTORC1 complex_complex_CELL: level 1 if csa26 = 1 and sa173 = 0 or csa26 = 1 and sa174 = 1 or csa26 = 1 and sa172 = 0; otherwise 0
   inputs: mTORC1 complex_complex_CELL_1 (activates), PRAS40 (inhibits), RHEB-GTP (activates), Rapamycin_drug (inhibits)
   PMID: 19339977 PMID: 19339977 CCK2R_mTORC1 PMID: 9299479 cell type: AR42J cells Rapamycin drug has been used to find connection between gastrin_PI3K and p70S6K. This drug is specific for mTORC1 signalling.
- AKT1-PIP3_complex_CELL_1: level 1 if csa23 = 1 and csa28 = 1; otherwise 0
   inputs: AKT1-PIP3_complex_CELL_2 (activates), mTORC2 complex_complex (activates)
   CCK2R_AKT PMID: 11208554 cell type: AR42J PMID: 15718470
- PDK1-PIP3_complex: level 1 if sa159 = 1 and sa162 = 1; otherwise 0
   inputs: PI3,4,5-P3_simple_molecule (activates), PDPK1_phosphorylated_CELL (activates)
- AKT1-PIP3_complex_CELL_2: level 1 if sa159 = 1 and sa979 = 1; otherwise 0
   inputs: PI3,4,5-P3_simple_molecule (activates), AKT1 (activates)
- NFKB1/RELA heterodimer_complex: level 1 if csa6 = 1 and sa222 = 1; otherwise 0
   inputs: NFKB/RELA heterodimer_complex (activates), MAPK8-10_phosphorylated_phosphorylated (activates)
   CCK2R_RhoA_NF-kB nuclear translocation PMID: 14996729 cell type: AGS-G Gastrin stimulate RhoA dependent activation of NFkB nuclear translocation. CCK2R_NFkB translocation PMID: 18395088 CCK1R_JNK_NFkB PMID: 20007404
- AP1 (FOS+JUN)_complex: level 1 if sa337 = 1 and sa338 = 1 and csa33 = 1; otherwise 0
   inputs: FOS_phosphorylated_phosphorylated_phosphorylated_phosphorylated_phosphorylated_phosphorylated_NUCLEUS (activates), JUN_phosphorylated_phosphorylated (activates), NFKB1/RELA heterodimer_complex (activates)
   CCK2R_JNK/ERK1/2_AP1 PMID: 12239223 cell type: RIE PMID: 19074642
- _beta_-catenin/TCF-4_complex: level 1 if sa341 = 1 and sa637 = 1; otherwise 0
   inputs: TCF7L2 (activates), _beta_-catenin_phosphorylated_NUCLEUS (activates)
   CCK2R_Beta-catenin/TCF4 PMID: 17167838 cell type:Colo320WT Gastrin activates beta catenin/TCF-4 signalling PMID: 18515095
- JUN+ATF2 _complex: level 1 if sa338 = 1 and sa330 = 1; otherwise 0
   inputs: JUN_phosphorylated_phosphorylated (activates), ATF2_phosphorylated_phosphorylated_NUCLEUS (activates)
   CCK2R_JNK/p38MAPK_AP1 PMID: 12239223 cell type: RIE
- CCK-CCK1R_complex: level 1 if csa40 = 1; otherwise 0
   inputs: CCK1R (active)_complex (activates)
   CCK1R_internalization Cell type: NIH/3T3 PMID: 9218453
- CCK1R (inactive)_complex: level 1 if csa40 = 1 and sa38 = 1; otherwise 0
   inputs: CCK1R (active)_complex (activates), PKC (activates)
   CCK1R_PKC_CCK1R PMID: 7531708 Cell type: Rat pancreatic acinar cells. CCK1R is phosphorylated by PKC, specific residues unidentified. CCK1R_phosphorylation PMID: 9203622 Cell type: CHO-CCKR S260 and S264 are phosphorylated in response to CCK-8 stimulation of CCK1R. CCK1R_phosphorylation PMID: 8631990 Cell type: CHO-CCKR S307 and S430 are (in addition to S260 and S264) identified as phosphorylated, the enzyme responsible for phosphorylation is unknown.
- CCK1R (active)_complex: level 1 if sa449 = 1 and sa789 = 1; otherwise 0
   inputs: CCK1R (activates), CCK_sulfated_sulfated_sulfated_default_compartment (activates)
- G_alpha_S__complex: level 1 if csa47 = 1 and sa14 = 1 and sa449 = 1; otherwise 0
   inputs: G_alpha_s_beta_gamma__complex (activates), GTP_simple_molecule (activates), CCK1R (activates)
   CCK1R_GalphaS PMID: 9083028 Cell type: CCK1R-HEK293 CCK1R activates adenylyl cyclase through Gs coupling in HEK-293 cells.
- FAK2-SRC-CRK complex_complex: level 1 if csa71 = 1 and sa115 = 1; otherwise 0
   inputs: FAK2-SRC complex_complex_CELL (activates), CRK (activates)
   CCK1R_PYK2_CRK PMID: 10531323 Cell type: Rat pancreatic acinar cells. CCK-8 stimulates a rapid association of PYK2 and Crk in rat pancreatic acinar cells.
- FAK2-SRC complex_complex_CELL: level 1 if csa49 = 1 and csa71 = 1; otherwise 0
   inputs: FAK2-SRC complex_complex_CELL_1 (activates), FAK2-SRC complex_complex_CELL (activates)
- FAK2-SRC complex_complex_CELL_1: level 1 if sa520 = 1 and sa95 = 1; otherwise 0
   inputs: FAK2_phosphorylated (activates), SRC_br_@G_alpha_q_phosphorylated_phosphorylated (activates)
   PMID: 10329689 PYK2 pY402 forms complex with Src. Isoform of Src involved is unknown.
- active CCK2R/_beta_-arrestin complex_complex: level 1 if sa556 = 1 and sa22 = 1 and sa777 = 1; otherwise 0
   inputs: Beta-arrestin-1/2 (activates), CCK2R_phosphorylated_phosphorylated_phosphorylated_phosphorylated_phosphorylated_phosphorylated_phosphorylated_phosphorylated_phosphorylated_phosphorylated_phosphorylated_phosphorylated (activates), RGS2 (activates)
   CCK2R internalization process PMID: 21156802 cell type: HEK293 RGS-2_CCK2R internalization process PMID: 19064631 Cell Type: COS-7 RGS-2 could be involved in CCK2R desensitization by recruiting arrestins and internalization PMID: 18184106
- G Protein complex_complex: level 1 if csa63 = 1 and csa77 = 1 and sa777 = 1; otherwise 0
   inputs: G_beta_gamma__complex (activates), G_alpha_ _q complex_complex (activates), RGS2 (activates)
   CCK2R_RGS-2_G-alpha-q PMID: 19064631 Cell type:COS-7 RGS-2 regulates CCK2R signalling by binding to Gq and also increases GTP hydrolysis rate
- active CCK2R/Beta-arrestin complex_complex: level 1 if (sa554 = 1 or sa555 = 1) and csa54 = 1; otherwise 0
   inputs: active CCK2R/_beta_-arrestin complex_complex (activates), Dynamin (activates), AP2M1 (activates)
   CCK2R internalization process PMID: 21156802 cell type: HEK293 CCK2R internalization process PMID: 8995203 cell type: AR42J, NIH-3T3,HT29,HCT116,SIIA,AGS-P Receptor internalization via clathrin coated visicles PMID: 16079138 PMID: 18184106
- G_alpha_13_complex: level 1 if csa57 = 1 and sa14 = 1 and sa449 = 1; otherwise 0
   inputs: G_alpha_13_beta_gamma__complex (activates), GTP_simple_molecule (activates), CCK1R (activates)
   CCK1R_G-alpha-13 PMID: 12853286 Cell type: CCK1R-NIH3T3 CCK stimulates G_alpha_13 in NIH3T3 cells stably transfected with CCK1R, and this activation leads to activation of RhoA, and is probably also the mechanism responsible for the activation of Rac and Cdc42 by CCK.
- HuR-IL8_complex: level 1 if sa727 = 1 and sa722 = 1; otherwise 0
   inputs: HuR_phosphorylated_phosphorylated (activates), IL8_rna (activates)
   CCK2R_IL-8_HuR PMID: 18395088 cell type: AGS-E HuR stabilizes IL-8 mRNA
- HuR-COX2_complex: level 1 if sa727 = 1 and sa721 = 1; otherwise 0
   inputs: HuR_phosphorylated_phosphorylated (activates), COX2_rna (activates)
   CCK2R_COX-2_HuR PMID: 18395088 cell type: AGS-E HuR stabilizes COX-2 mRNA
- G_beta_gamma__complex: level 1 if csa1 = 1 and sa14 = 1 and sa449 = 1; otherwise 0
   inputs: G Protein complex_complex (activates), GTP_simple_molecule (activates), CCK1R (activates)
   PMID: 16816139 CCK1R_G-alpha-q PMID: 9887004 Pancreatic acinar cells from male Sprague-Dewley rats. CHO-cells transfected with CCK1R.
- FAK1-SRC-p190GEF complex_complex: level 1 if csa14 = 1 and sa784 = 1; otherwise 0
   inputs: FAK1-SRC complex_complex (activates), p190RhoGEF (activates)
   CCK2R_p190Rho_p125FAK PMID: 21224360 cell type: DLD-1 gastrin stimulated FAK-Paxillin signalling is mediated by p190RhoGEF which binds to FAK and regulate Paxillin phosphorylation at Y31
- PKA Holoenzyme II_complex: level 1 if sa484 = 1; otherwise 0
   inputs: AKAP (activates)
   PMID: 17317140 AKAPs anchors PKA and other substrates, thus focusing the PKA activity to subcellular microdomains. AKAPs represent a structurally diverse protein family with >50 members. See article by Beene and Scott for further information.
- PKA Holoenzyme I_complex: level 1 if sa484 = 1; otherwise 0
   inputs: AKAP (activates)
   PMID: 17317140 AKAPs anchors PKA and other substrates, thus focusing the PKA activity to subcellular microdomains. AKAPs represent a structurally diverse protein family with >50 members. See article by Beene and Scott for further information.
- PKA-R1_complex: level 1 if csa65 = 1 and sa472 = 1; otherwise 0
   inputs: PKA Holoenzyme I_complex (activates), cAMP_simple_molecule (activates)
- PKA-R2_complex: level 1 if csa66 = 1 and sa472 = 1; otherwise 0
   inputs: PKA Holoenzyme II_complex (activates), cAMP_simple_molecule (activates)
- BAD/BCL2_br_heterodimer_complex_Mitochondria: level 1 if (sa139 = 1 or csa21 = 1) and csa69 = 1; otherwise 0
   inputs: BAD/BCL2_br_heterodimer_complex_Mitochondria_1 (activates), PAK1_phosphorylated (activates), AKT1-PIP3_complex_CELL (activates)
   CCK2R_PAK1_BAD PMID: 17936584 cell type:IMGE-5 Gamide regulates Bad phosphorylation and expression through a PAK-dependent, but ROCK-independent pathway CCK2R_AKT_BAD PMID: 15351698 cell type: AR42J PMID: 10611223
- BAX/MCL1_br_heterodimer_complex: level 1 if sa852 = 1 and sa143 = 1; otherwise 0
   inputs: MCL1 (activates), BAX (activates)
- BAX/BCL2L1_br_heterodimer_complex: level 1 if sa143 = 1 and sa851 = 1 and sa139 = 1; otherwise 0
   inputs: BAX (activates), BCL2L1_Mitochondria (activates), PAK1_phosphorylated (activates)
   CCK2R_Bax/Bcl-xl PMID: 17936584 cell type:IMGE-5 PMID: 18565785 PMID: 8358790 PMID: 7644501
- BAD/BCL2_br_heterodimer_complex_Mitochondria_1: level 1 if sa147 = 1 and sa150 = 1; otherwise 0
   inputs: BCL2_Mitochondria (activates), BAD (activates)
   CCK2R_BAD/Bcl-2 PMID: 18565785 PMID: 10611223
- FAK2-SRC-GRB2 complex_complex: level 1 if csa71 = 1 and sa109 = 1; otherwise 0
   inputs: FAK2-SRC complex_complex_CELL (activates), GRB2 (activates)
   CCK1R_PYK2_GRB2 PMID: 10531323 Cell type: Rat pancreatic acinar cells. Pyk2 forms a complex with Grb2 after CCK-8 stimulation in rat pancreatic acinar cells. PMID: 10329689 pY881-PYK2 binds Grb2, and together with SOS activates the ERK cascade in 293T cells.
- BAD/BCL2L1_br_heterodimer_complex_Mitochondria: level 1 if sa851 = 1 and sa150 = 1; otherwise 0
   inputs: BCL2L1_Mitochondria (activates), BAD (activates)
   PMID: 10611223
- BAD/BCL2L1_br_heterodimer_complex_Mitochondria_1: level 1 if (sa139 = 1 or csa21 = 1) and csa74 = 1; otherwise 0
   inputs: BAD/BCL2L1_br_heterodimer_complex_Mitochondria (activates), PAK1_phosphorylated (activates), AKT1-PIP3_complex_CELL (activates)
   CCK2R_PAK1_BAD PMID: 17936584 cell type:IMGE-5 Gamide regulates BAD phosphorylation and expression through a PAK-dependent, but ROCK-independent pathway CCK2R_AKT_BAD PMID: 15351698 cell type: AR42J PMID: 10611223
- G_alpha_ _q complex_complex: level 1 if csa1 = 1 and sa14 = 1 and sa449 = 1; otherwise 0
   inputs: G Protein complex_complex (activates), GTP_simple_molecule (activates), CCK1R (activates)
   PMID: 16816139 CCK1R_G-alpha-q PMID: 9887004 Pancreatic acinar cells from male Sprague-Dewley rats. CHO-cells transfected with CCK1R.
- HRAS-GTP_complex: level 1 if (csa10 = 1 or csa13 = 1 or sa27 = 1) and csa79 = 1 and sa14 = 1 or (csa72 = 1 or csa73 = 1 or csa8 = 1 or csa12 = 1) and csa79 = 1; otherwise 0
   inputs: HRAS-GDP_complex (activates), GTP_simple_molecule (activates), p52SHC1-GRB2-SOS1_complex (activates), IRS-1-GRB2-SOS1_complex (activates), PKC_epsilon_ (activates), FAK2-SRC-CRK complex_complex (activates), FAK2-SRC-GRB2 complex_complex (activates), SHC1-GRB2-SOS1_complex (activates), p46SHC1-GRB2-SOS1_complex (activates)
   CCK2R_ShcA (p52)_Ras PMID:8549807 cell type: AR42J gastrin induces tyrosine phosphorylation of Shc p52 and its association with Grb2/Sos.This association involved in Ras dependent MAPK activation. CCK2R_IRS-1_Ras PMID: 8824290 cell type: AR42J CCK1R/CCK2R - PKC-epsilon - Ras PMID: 12496267 cell type: AR42J CCK augments Ras activation through PKC-epsilon in AR42J cells, expressing both CCK1R and CCK2R. CCK2R_ShcA (p46)_Ras PMID:8549807 cell type: AR42J gastrin induces tyrosine phosphorylation of Shc p46 and its association with Grb2/Sos. PMID: 9544989 SHC-A phosphorylation by active EGFR and as
- HRAS-GDP_complex: level 1 if csa78 = 1; otherwise 0
   inputs: HRAS-GTP_complex (activates)
- BAX/BCL2_br_heterodimer_complex: level 1 if sa143 = 1 and sa147 = 1 and sa139 = 1; otherwise 0
   inputs: BAX (activates), BCL2_Mitochondria (activates), PAK1_phosphorylated (activates)
   PMID: 8358790 PMID: 7644501
- Ca_CaM_complex_CELL: level 1 if sa2 = 1 and sa1004 = 1; otherwise 0
   inputs: Ca^_2+_endsuper__ion (activates), CaM (activates)
- Ca_CaM_complex_CELL_1: level 1 if csa84 = 1 and sa1008 = 1; otherwise 0
   inputs: Ca_CaM_complex_CELL (activates), CaN (activates)
   CCK1R_Calcineurin_NFAT1 PMID: 17978097 Cell type: AR42J, pancreatic acinar cells. NFATc1-c3 are expressed in both pancreatic acinar cells and AR42J, NFATc4 is weakly expressed in isolated cells. CCK1R activation causes increased nuclear occupancy of NFAT, in a calcineurin-dependent manner.
- Ca^_2+_endsuper__ion: level 1 if sa8 = 1 or sa813 = 1; otherwise 0
   inputs: IP_3_R (activates), RYR1/2/3 (activates)
   CCK2R_Ca2+ PMID: 10590313 cell type: CHO PMID: 1327522 cell type: SCLC CCK2R/CCK1R_Ca2+ PMID: 8221657 cell type: SCLC PMID: 7794806 cell type: Rat1 PMID: 21786193
- PKC_eta_: level 1 if sa3 = 1 or sa5 = 1; otherwise 0
   inputs: PKC_eta_ (activates), Novel_br_ PKC (activates)
   CCK2R_PKC-eta PMID: 12058027 cell type: AGSB PMID: 17962809
- Novel_br_ PKC: level 1 if sa5 = 1 and sa13 = 1; otherwise 0
   inputs: Novel_br_ PKC (activates), DAG_simple_molecule (activates)
- PKC_delta__phosphorylated: level 1 if sa26 = 1; otherwise 0
   inputs: PKC_delta_ (activates)
   CCK2R_PKC-delta PMID: 9230117 cell type: AR42J CCK2R_PKC-delta PMID: 12740336 cell type: MKN-28 CCK1R_PKC-delta PMID: 15117677 Cell type: Rat pancreatic acinar cells.
- IP_3_R_phosphorylated: level 1 if sa8 = 1 and sa835 = 1; otherwise 0
   inputs: IP_3_R (activates), PKA-C_alpha_/_beta_/_gamma__CELL (activates)
   CCK1R - PKA - IP3R Mice pancreatic acinar cells. PMID: 12065595 PKA is shown to phosphorylate IP3R and decrease Ca2+ transport, but the PKA is not necessarily the same as activated by GalphaS, due to PKA microdomains (PMID: 19063708)